Transferred to 2.7.99.1
EC 2.7.1.104
Class: Transferases > Transferring phosphorus-containing groups > Phosphotransferases with an alcohol group as acceptor

## Comment
  Transferred entry: diphosphate-protein phosphotransferase. Now EC 2.7.99.1, triphosphate-protein phosphotransferase

## History
  EC 2.7.1.104 created 1987, deleted 2005
